Curated chemical-gene interactions, Comparative Toxicogenomics Database
Organism: Meleagris gallopavo

Interactions in context:
- CYP1A5 protein results in increased chemical synthesis of the compound analog (PMID 21616088)
- [CYP1A5 protein results in increased metabolism of Aflatoxin B1] which results in increased chemical synthesis of the compound (PMID 20707407, 23613737)
- CYP3A37 protein results in increased chemical synthesis of the compound analog (PMID 21616088)
- [CYP3A37 protein results in increased metabolism of Aflatoxin B1] which results in increased chemical synthesis of the compound (PMID 20707407, 23613737)
- Ethinyl Estradiol inhibits the reaction [[CYP3A37 protein results in increased metabolism of Aflatoxin B1] which results in increased chemical synthesis of the compound] (PMID 20707407)
- GSTA1.1 protein results in increased glutathionylation of the compound (PMID 21876218)
- GSTA1.1 protein results in increased metabolism of the compound (PMID 23613737)
- GSTA1.2 protein results in increased glutathionylation of the compound (PMID 21876218)
- GSTA1.3 protein results in increased glutathionylation of the compound (PMID 21876218)
- GSTA1.3 protein results in increased metabolism of the compound (PMID 23613737)
- GSTA2 protein results in increased glutathionylation of the compound (PMID 21876218)
- GSTA3 protein results in increased glutathionylation of the compound (PMID 21876218)
- GSTA4 protein results in increased glutathionylation of the compound (PMID 21876218)

Compound: aflatoxin B1-2,3-oxide (MeSH C006426)
